Eltrombopag
KEGG drug group DG03297

Members:
- D03978  Eltrombopag olamine (JAN/USAN)  <JP/US>
- D12815  Eltrombopag choline  <US>

Comment:
- ATC code: B02BX05
